Prss44 (MGI:MGI:1920586)
GO-CAM causal activity model. Organism: Mus musculus.

Other statements:
- Prss44 (located in cytoplasm) [direct assay: PMID 23536369]